IFT80: pathway-derived functional interactions
Reactome functional interaction network. Organism: Homo sapiens.

- IFT80 is acted on by [expression control] E2F1.
- IFT80 is functionally linked, without direction, to [same complex, shared input] CLUAP1, DYNC2H1, DYNC2I1, DYNC2I2, DYNC2LI1, DYNLL1, DYNLL2, DYNLRB1, DYNLRB2, IFT122, IFT140, IFT172, IFT20, IFT22, IFT25, IFT27, IFT43, IFT46, IFT52, IFT56, IFT57, IFT70B, IFT74, IFT81, IFT88, KIF3A, KIF3B, KIF3C, KIFAP3, TRAF3IP1, TTC21B, WDR19, WDR35.